Reaction: UDP (MNXM1102128) + H(+) (MNXM1) + eupatolin (MNXM737777) = UDP-beta-L-rhamnose (MNXM1104675) + eupatolitin (MNXM52964)
Mass and charge balanced.
Compounds:
- UDP (MNXM1102128; chebi:58223), C9H11N2O12P2, charge -3, SMILES O=C1C=CN([C@@H]2O[C@H](COP(=O)([O-])OP(=O)([O-])[O-])[C@@H](O)[C@H]2O)C(=O)N1
- H(+) (MNXM1; mnx:PROTON), H, charge 1, SMILES [H+]
- eupatolin (MNXM737777; metacycM:CPD-14912), C23H24O12, charge 0, SMILES COC1=C(OC)C(O)=C2C(=O)C(O[C@@H]3O[C@H](C)[C@H](O)[C@@H](O)[C@H]3O)=C(C3=CC=C(O)C(O)=C3)OC2=C1
- UDP-beta-L-rhamnose (MNXM1104675; chebi:83836), C15H22N2O16P2, charge -2, SMILES C[C@@H]1O[C@H](OP(=O)([O-])OP(=O)([O-])OC[C@H]2O[C@@H](N3C=CC(=O)NC3=O)[C@H](O)[C@@H]2O)[C@H](O)[C@H](O)[C@H]1O
- eupatolitin (MNXM52964; chebi:81340), C17H14O8, charge 0, SMILES COC1=CC2=C(C(=O)C(O)=C(C3=CC(O)=C(O)C=C3)O2)C(O)=C1OC

The same reaction in each source database:
- MetaCyc: UDP-beta-L-rhamnose + eupatolitin => eupatolin + UDP
- ModelSEED: UDP-L-rhamnose + Eupatolitin = UDP + 2-(3,4-dihydroxyphenyl)-5-hydroxy-6,7-dimethoxy-4-oxo-4H-chromen-3-yl 6-deoxy-beta-D-gulopyranoside

Names: eupatolitin 3-O-rhamnosyltransferase
EC numbers: 2.4.1
Source identifiers: MetaCyc RXN-13905, ModelSEED rxn47327
MetaNetX MNXR118395
